MNXR101559: 1D-myo-Inositol 1,3,4,6-tetrakisphosphate nuclear transport (diffusion)

Reaction: 1D-myo-inositol 1,3,4,6-tetrakisphosphate (MNXM1104928) [side 1] = 1D-myo-inositol 1,3,4,6-tetrakisphosphate (MNXM1104928) [side 2]
Mass and charge balanced. Transport between compartments.
Compounds:
- 1D-myo-inositol 1,3,4,6-tetrakisphosphate (MNXM1104928; chebi:57660), C6H8O18P4, charge -8, SMILES O=P([O-])([O-])O[C@@H]1[C@@H](O)[C@H](OP(=O)([O-])[O-])[C@@H](OP(=O)([O-])[O-])[C@@H](O)[C@H]1OP(=O)([O-])[O-]

The same reaction in each source database:
- BiGG MI1346Ptn (1D-myo-Inositol 1,3,4,6-tetrakisphosphate nuclear transport (diffusion)): 1D-myo-Inositol 1,3,4,6-tetrakisphosphate [nucleus] = 1D-myo-Inositol 1,3,4,6-tetrakisphosphate [cytosol]
- VMH MI1346Ptn: myo-inositol 1,3,4,6-tetrakisphosphate(8-) [cytosol] => myo-inositol 1,3,4,6-tetrakisphosphate(8-) [nucleus]
